microRNA: hsa-miR-1910-3p
Species: Homo sapiens
Database: miRTarBase
Content: experimentally tested microRNA to target interactions; genes are those of the organism named

Weak evidence from HITS-CLIP, PMID 19536157 (2):
DLGAP3, PTDSS2

Weak evidence from HITS-CLIP, PMID 22927820 (3):
SNX27 ZNF674 ZNF716

Weak evidence from HITS-CLIP, PMID 23313552 (36):
- NEK4 (NIMA related kinase 4)
- ATXN3 (ataxin 3)
- ZNF850 (zinc finger protein 850)
- SCARF1 (scavenger receptor class F member 1)
- SLC27A1 (solute carrier family 27 member 1)
- QDPR (quinoid dihydropteridine reductase)
- SKIL (SKI like proto-oncogene)
- HAUS5 (HAUS augmin like complex subunit 5)
- HACD2 (3-hydroxyacyl-CoA dehydratase 2)
- ZNF117 (zinc finger protein 117)
- PIGR (polymeric immunoglobulin receptor)
- CCNB1 (cyclin B1)
- PPIL4 (peptidylprolyl isomerase like 4)
- ATP6V0D2 (ATPase H+ transporting V0 subunit d2)
- GNG4 (G protein subunit gamma 4)
- HJURP (Holliday junction recognition protein)
- UQCR11 (ubiquinol-cytochrome c reductase, complex III subunit XI)
- PTK6 (protein tyrosine kinase 6)
- CD300LG (CD300 molecule like family member g)
- GLUL (glutamate-ammonia ligase)
- TMEM216 (transmembrane protein 216)
- KIAA1328 (KIAA1328)
- CPE (carboxypeptidase E)
- FYTTD1 (forty-two-three domain containing 1)
- NIF3L1 (NGG1 interacting factor 3 like 1)
- OSBPL2 (oxysterol binding protein like 2)
- RHOG (ras homolog family member G)
- PLCXD1 (phosphatidylinositol specific phospholipase C X domain containing 1)
- PNO1 (partner of NOB1 homolog)
- ZNF749 (zinc finger protein 749)
- RPF2 (ribosome production factor 2 homolog)
- OR51E2 (olfactory receptor family 51 subfamily E member 2)
- B4GALT7 (beta-1,4-galactosyltransferase 7)
- HOOK3 (hook microtubule tethering protein 3)
- CCDC80 (coiled-coil domain containing 80)
- AGXT2 (alanine--glyoxylate aminotransferase 2)

Weak evidence from HITS-CLIP, PMID 23706177 (28):
CIITA COX18 DMAC2L EXOSC2 F2RL2 GNAT1 HRH4 IBA57 KAT7 KATNAL1 MAPK1IP1L MCUR1 MRPS10 NRXN3 PCCB PLEKHB2 PRICKLE1 PRORP PRXL2C SCAMP4 SCN3B SCRG1 SMS TFCP2 THBS1
TRMT9B VHLL ZNF383

Weak evidence from HITS-CLIP, PMID 23824327 (26):
ZC3H8 ZSCAN29 XRCC3 HINT1 ELOB TASOR KLHL26 AMZ1 MLLT6 SLC35E2A HECTD3 KLHL21 TMEM105 CRTAP PAQR5 KIF1B BSN PDE11A BPNT1 IGSF6 IRF2BPL PLAAT3 CPM LINC02907 DNAH17
FRMPD3

Weak evidence from HITS-CLIP, PMID 27418678 (6):
CERS4, GABRB1, RCN2, SHISA2, TESPA1, ZNF708

Weak evidence from PAR-CLIP, PMID 20371350 (7):
CCDC137, EPM2AIP1, GCFC2, LLPH, MB21D2, NDUFA7, PARP2

Weak evidence from PAR-CLIP, PMID 21572407 (15):
ACOX1 ASB16 ATXN1 GOLIM4 GOSR1 HDGFL2 HIF1A IGF1R IREB2 KIAA1958 ORC4 SATB2 TENT4A UBXN2A XIAP

Weak evidence from PAR-CLIP, PMID 22012620 (4):
ARB2A, SLC66A2, TGFBR2, UHMK1

Weak evidence from PAR-CLIP, PMID 22100165 (4):
HSD17B12, TMEM106B, ZNF431, MFSD8

Weak evidence from PAR-CLIP, PMID 22291592 (19):
- TRIM74 (tripartite motif containing 74)
- TNFAIP2 (TNF alpha induced protein 2)
- TRIM73 (tripartite motif containing 73)
- DPYSL5 (dihydropyrimidinase like 5)
- MAST3 (microtubule associated serine/threonine kinase 3)
- VTI1B (vesicle transport through interaction with t-SNAREs 1B)
- SLC2A13 (solute carrier family 2 member 13)
- HOXC8 (homeobox C8)
- SNX17 (sorting nexin 17)
- RBL1 (RB transcriptional corepressor like 1)
- AGO1 (argonaute RISC component 1)
- TMEM151A (transmembrane protein 151A)
- ATP1B4 (ATPase Na+/K+ transporting family member beta 4)
- EBI3 (Epstein-Barr virus induced 3)
- ZNF546 (zinc finger protein 546)
- PNMA8B (PNMA family member 8B)
- MRPL12 (mitochondrial ribosomal protein L12)
- BAZ2A (bromodomain adjacent to zinc finger domain 2A)
- SHROOM2 (shroom family member 2)

Weak evidence from PAR-CLIP, PMID 23446348 (14):
ARHGDIA, ATG12, BMP8A, CPEB3, CSDC2, FERMT2, IFNGR1, MAP3K7, PDGFRA, SLPI, SRM, TBC1D13, YWHAZ, ZDHHC18

Weak evidence from PAR-CLIP, PMID 23592263 (134):
SURF6, ZNF69, C10orf71, ASGR2, CDCP1, AKAP5, ZNF573, TPM3, PPP1R11, TIPIN, FADS6, DCPS, GUF1, PANK2, CYP51A1, ZNF490, NME2, PRICKLE4, TIFA, CCND1, SRRD, PHF19, TFDP2, ARIH2, DDX19A,
ETF1, SNRPD1, NT5DC3, SLFN12L, LASP1, TRIM72, GLO1, NEDD4L, ZBTB7B, TG, ARPP19, TIMM8A, HAVCR1, PFAS, ACSBG1, ZNF689, SPPL2A, HSPA6, SERBP1, ZNF451, ZFAND4, AR, GSR, NUP155, CDKN1B,
NME1-NME2, PTPRF, XKR4, CRLF3, UBE2G1, ZNF669, DNAL1, TMEM184C, TTC39B, ANKRD42, LIPC, LYRM4, ZNF589, BTG2, ZNF264, SLC29A1, C8orf33, CTSV, ZNRF3, USP12P1, GDE1, CRISPLD2, PHAX, ARHGAP1, IL17RB,
SDE2, CYP8B1, BPTF, SGPP2, COMMD5, SMARCD1, RAB5B, GABRR2, MPLKIP, UGGT1, CARD8, DUSP19, TAF8, TMEM209, ZC3H6, SLC35F6, PSD4, ZNF639, SNORC, ADISSP, RPS19, CLSPN, SIGLEC14, MRPS14, HSP90B1,
DHODH, TLCD2, ZNF70, TNFRSF13C, RDH13, PAPOLA, DHX40, ACTR1A, SVOP, NECAB3, XPNPEP3, ATP6V0A2, APOLD1, ZNF394, CNOT4, NARF, MSANTD3, ZNF527, STK17B, SACK1B, ZFYVE26, MTHFD2, CDC5L, PIM3, NPY4R,
KCTD5, SLC37A2, FKBP5, RNF38, NACC2, MORN4, LMBR1L, CCSER2, ZNF317

Weak evidence from PAR-CLIP, PMID 24398324 (7):
CAMSAP2, EVI5, EYA3, FAM91A1, IGSF9, XBP1P1, ZNF460

Weak evidence from PAR-CLIP, PMID 26701625 (81):
ATP6V0E1, CLDN4, SPEM1, C17orf75, DCUN1D3, ULK2, CNNM3, NANP, NACC1, FAHD1, INAFM1, IGF2R, FEM1A, DCAF11, SZRD1, PCDHB16, NONO, SIAE, MMACHC, ZNF726, TERF1, TCTN2, RETREG2, GEN1, ZNF587,
ZBTB3, PKMYT1, TRIM6, ZCCHC4, MYO18A, MAPKAPK5, ARPIN, ZNF560, DDR1, MTSS2, ZNF793, PELP1, ELFN2, ECE1, TRIM66, SUPT7L, CHST1, AHDC1, FBXW8, PRAG1, CLEC2D, ATXN1L, MICOS10-NBL1, TFAP4, TYRO3,
RAB1B, NDRG1, MICB, HCAR1, CD226, ESS2, CCDC127, TOR1AIP2, TBCCD1, AMMECR1L, NBL1, GCM1, CEP20, NHERF1, NUDT8, WDR5B, ZYG11A, SLC5A5, CD3G, CEP170B, POLR2F, MYPN, RBPJ, TTC9C, APOBEC3C,
SNAPC3, TMEM214, TSPAN31, PLEKHG5, WASF2, PLXNB1

Weak evidence from PAR-CLIP, PMID 27292025 (115):
C6orf132, ZNF805, TRAF1, CHP1, NUP205, IRAK2, KIF3A, RTL8C, GNPTG, POU4F1, VCAM1, TMED10, RPL24, RPL18A, ARL5A, TRAPPC2B, HECW2, ABCG8, CRPPA, RESF1, SFXN2, OCIAD2, RASA4, TMED4, ANKMY1,
AKR7A2, GGCX, BKGD, SUSD1, HOXA10, ZNF124, MTPAP, NKAP, RNF125, STEAP2, NUCB1, TMPRSS4, LPAR2, SHMT1, GNAI3, CRK, COLCA1, CANX, C1GALT1C1, IRGQ, POLR3K, DDX19B, TRMO, TRPV1, TRPM6,
SNRNP35, ZNF619, CAND1, TTC39C, PPM1K, IER5, TMEM33, HAUS3, SESN1, AGAP9, GTF3C6, PPP1R15A, MPZL3, GINM1, LIPH, DSN1, RGS9BP, RBFOX2, FZD4, TMEM170A, PPIL6, ATM, CRCP, RLIM, NCAPG2,
MED17, FOSL2, FLCN, TMT1A, ABCF1, DENND6B, SERTAD1, MMS22L, CDKN1A, SLC30A10, BTLA, NR2F6, ZSCAN22, WHAMM, TMEM91, PTCD2, TRIM45, EEF2K, GXYLT2, SFXN3, XTBD1, MAGI3, MRNIP, BCL10, OR2A4,
PDK1, SSR1, RAP2B, SLC27A4, SP140L, RSBN1L, RDH10, KLF2, ATP5F1A, L2HGDH, MSMO1, ATF7IP, TMPRSS12, CBFA2T2, DTWD2
